Organism: Homo sapiens

Regulation collected from pathway and interaction resources:
1. BCKDK (Branched-chain alpha-ketoacid dehydrogenase kinase) acts on [this gene product] [HPRD, PhosphoPoint, SPIKE; PMID 12023963, 16189514]
2. BIRC6+RPS27A complex activates [this gene product] [SIGNOR; PMID 34199813]
3. BIRC6+UBA52 complex activates [this gene product] [SIGNOR; PMID 34199813]
4. BIRC6+UBB complex activates [this gene product] [SIGNOR; PMID 34199813]
5. BIRC6+UBC complex activates [this gene product] [SIGNOR; PMID 34199813]
6. CHUK (Inhibitor of nuclear factor kappa-B kinase subunit alpha) inhibits [this gene product] [HPRD, PhosphoSite, REACH, RLIMS-P, SIGNOR, iPTMnet, phosphoELM; PMID 22547678]
7. IRAK1 (Interleukin-1 receptor-associated kinase 1) acts on [this gene product] [HPRD, InnateDB, PhosphoPoint; PMID 16052631]
8. MAP3K4 (Mitogen-activated protein kinase kinase kinase 4) acts on [this gene product] [HPRD, PhosphoPoint; PMID 16157600]
9. RPS27A+UBE2A complex activates [this gene product] [SIGNOR; PMID 34199813]
10. RPS27A+UBE2B complex activates [this gene product] [SIGNOR; PMID 34199813]
11. RPS27A+UBE2C complex activates [this gene product] [SIGNOR; PMID 34199813]
12. RPS27A+UBE2D1 complex activates [this gene product] [SIGNOR; PMID 34199813]
13. RPS27A+UBE2D2 complex activates [this gene product] [SIGNOR; PMID 34199813]
14. RPS27A+UBE2D3 complex activates [this gene product] [SIGNOR; PMID 34199813]
15. RPS27A+UBE2D4 complex activates [this gene product] [SIGNOR; PMID 34199813]
16. RPS27A+UBE2E1 complex activates [this gene product] [SIGNOR; PMID 34199813]
17. RPS27A+UBE2E2 complex activates [this gene product] [SIGNOR; PMID 34199813]
18. RPS27A+UBE2E3 complex activates [this gene product] [SIGNOR; PMID 34199813]
19. RPS27A+UBE2G1 complex activates [this gene product] [SIGNOR; PMID 34199813]
20. RPS27A+UBE2G2 complex activates [this gene product] [SIGNOR; PMID 34199813]
21. RPS27A+UBE2H complex activates [this gene product] [SIGNOR; PMID 34199813]
22. RPS27A+UBE2I complex activates [this gene product] [SIGNOR; PMID 34199813]
23. RPS27A+UBE2J1 complex activates [this gene product] [SIGNOR; PMID 34199813]
24. RPS27A+UBE2J2 complex activates [this gene product] [SIGNOR; PMID 34199813]
25. RPS27A+UBE2K complex activates [this gene product] [SIGNOR; PMID 34199813]
26. RPS27A+UBE2L3 complex activates [this gene product] [SIGNOR; PMID 34199813]
27. RPS27A+UBE2L5 complex activates [this gene product] [SIGNOR; PMID 34199813]
28. RPS27A+UBE2L6 complex activates [this gene product] [SIGNOR; PMID 34199813]
29. RPS27A+UBE2M complex activates [this gene product] [SIGNOR; PMID 34199813]
30. RPS27A+UBE2N complex activates [this gene product] [SIGNOR; PMID 34199813]
31. RPS27A+UBE2NL complex activates [this gene product] [SIGNOR; PMID 34199813]
32. RPS27A+UBE2Q1 complex activates [this gene product] [SIGNOR; PMID 34199813]
33. RPS27A+UBE2Q2 complex activates [this gene product] [SIGNOR; PMID 34199813]
34. RPS27A+UBE2R2 complex activates [this gene product] [SIGNOR; PMID 34199813]
35. RPS27A+UBE2S complex activates [this gene product] [SIGNOR; PMID 34199813]
36. RPS27A+UBE2T complex activates [this gene product] [SIGNOR; PMID 34199813]
37. RPS27A+UBE2U complex activates [this gene product] [SIGNOR; PMID 34199813]
38. RPS27A+UBE2V1 complex activates [this gene product] [SIGNOR; PMID 34199813]
39. RPS27A+UBE2V2 complex activates [this gene product] [SIGNOR; PMID 34199813]
40. RPS27A+UBE2W complex activates [this gene product] [SIGNOR; PMID 34199813]
41. RPS27A+UBE2Z complex activates [this gene product] [SIGNOR; PMID 34199813]
42. RPS6KB1 (Ribosomal protein S6 kinase beta-1) acts on [this gene product] [BioGRID, HPRD, InnateDB, NetPath, PhosphoPoint; PMID 12801526]
43. TP53 (Cellular tumor antigen p53) activates [this gene product] [SPIKE; PMID 12788948]
44. UBA52+UBE2A complex activates [this gene product] [SIGNOR; PMID 34199813]
45. UBA52+UBE2B complex activates [this gene product] [SIGNOR; PMID 34199813]
46. UBA52+UBE2C complex activates [this gene product] [SIGNOR; PMID 34199813]
47. UBA52+UBE2D1 complex activates [this gene product] [SIGNOR; PMID 34199813]
48. UBA52+UBE2D2 complex activates [this gene product] [SIGNOR; PMID 34199813]
49. UBA52+UBE2D3 complex activates [this gene product] [SIGNOR; PMID 34199813]
50. UBA52+UBE2D4 complex activates [this gene product] [SIGNOR; PMID 34199813]
51. UBA52+UBE2E1 complex activates [this gene product] [SIGNOR; PMID 34199813]
52. UBA52+UBE2E2 complex activates [this gene product] [SIGNOR; PMID 34199813]
53. UBA52+UBE2E3 complex activates [this gene product] [SIGNOR; PMID 34199813]
54. UBA52+UBE2G1 complex activates [this gene product] [SIGNOR; PMID 34199813]
55. UBA52+UBE2G2 complex activates [this gene product] [SIGNOR; PMID 34199813]
56. UBA52+UBE2H complex activates [this gene product] [SIGNOR; PMID 34199813]
57. UBA52+UBE2I complex activates [this gene product] [SIGNOR; PMID 34199813]
58. UBA52+UBE2J1 complex activates [this gene product] [SIGNOR; PMID 34199813]
59. UBA52+UBE2J2 complex activates [this gene product] [SIGNOR; PMID 34199813]
60. UBA52+UBE2K complex activates [this gene product] [SIGNOR; PMID 34199813]
61. UBA52+UBE2L3 complex activates [this gene product] [SIGNOR; PMID 34199813]
62. UBA52+UBE2L5 complex activates [this gene product] [SIGNOR; PMID 34199813]
63. UBA52+UBE2L6 complex activates [this gene product] [SIGNOR; PMID 34199813]
64. UBA52+UBE2M complex activates [this gene product] [SIGNOR; PMID 34199813]
65. UBA52+UBE2N complex activates [this gene product] [SIGNOR; PMID 34199813]
66. UBA52+UBE2NL complex activates [this gene product] [SIGNOR; PMID 34199813]
67. UBA52+UBE2Q1 complex activates [this gene product] [SIGNOR; PMID 34199813]
68. UBA52+UBE2Q2 complex activates [this gene product] [SIGNOR; PMID 34199813]
69. UBA52+UBE2R2 complex activates [this gene product] [SIGNOR; PMID 34199813]
70. UBA52+UBE2S complex activates [this gene product] [SIGNOR; PMID 34199813]
71. UBA52+UBE2T complex activates [this gene product] [SIGNOR; PMID 34199813]
72. UBA52+UBE2U complex activates [this gene product] [SIGNOR; PMID 34199813]
73. UBA52+UBE2V1 complex activates [this gene product] [SIGNOR; PMID 34199813]
74. UBA52+UBE2V2 complex activates [this gene product] [SIGNOR; PMID 34199813]
75. UBA52+UBE2W complex activates [this gene product] [SIGNOR; PMID 34199813]
76. UBA52+UBE2Z complex activates [this gene product] [SIGNOR; PMID 34199813]
77. UBB+UBE2A complex activates [this gene product] [SIGNOR; PMID 34199813]
78. UBB+UBE2B complex activates [this gene product] [SIGNOR; PMID 34199813]
79. UBB+UBE2C complex activates [this gene product] [SIGNOR; PMID 34199813]
80. UBB+UBE2D1 complex activates [this gene product] [SIGNOR; PMID 34199813]
81. UBB+UBE2D2 complex activates [this gene product] [SIGNOR; PMID 34199813]
82. UBB+UBE2D3 complex activates [this gene product] [SIGNOR; PMID 34199813]
83. UBB+UBE2D4 complex activates [this gene product] [SIGNOR; PMID 34199813]
84. UBB+UBE2E1 complex activates [this gene product] [SIGNOR; PMID 34199813]
85. UBB+UBE2E2 complex activates [this gene product] [SIGNOR; PMID 34199813]
86. UBB+UBE2E3 complex activates [this gene product] [SIGNOR; PMID 34199813]
87. UBB+UBE2G1 complex activates [this gene product] [SIGNOR; PMID 34199813]
88. UBB+UBE2G2 complex activates [this gene product] [SIGNOR; PMID 34199813]
89. UBB+UBE2H complex activates [this gene product] [SIGNOR; PMID 34199813]
90. UBB+UBE2I complex activates [this gene product] [SIGNOR; PMID 34199813]
91. UBB+UBE2J1 complex activates [this gene product] [SIGNOR; PMID 34199813]
92. UBB+UBE2J2 complex activates [this gene product] [SIGNOR; PMID 34199813]
93. UBB+UBE2K complex activates [this gene product] [SIGNOR; PMID 34199813]
94. UBB+UBE2L3 complex activates [this gene product] [SIGNOR; PMID 34199813]
95. UBB+UBE2L5 complex activates [this gene product] [SIGNOR; PMID 34199813]
96. UBB+UBE2L6 complex activates [this gene product] [SIGNOR; PMID 34199813]
97. UBB+UBE2M complex activates [this gene product] [SIGNOR; PMID 34199813]
98. UBB+UBE2N complex activates [this gene product] [SIGNOR; PMID 34199813]
99. UBB+UBE2NL complex activates [this gene product] [SIGNOR; PMID 34199813]
100. UBB+UBE2Q1 complex activates [this gene product] [SIGNOR; PMID 34199813]
101. UBB+UBE2Q2 complex activates [this gene product] [SIGNOR; PMID 34199813]
102. UBB+UBE2R2 complex activates [this gene product] [SIGNOR; PMID 34199813]
103. UBB+UBE2S complex activates [this gene product] [SIGNOR; PMID 34199813]
104. UBB+UBE2T complex activates [this gene product] [SIGNOR; PMID 34199813]
105. UBB+UBE2U complex activates [this gene product] [SIGNOR; PMID 34199813]
106. UBB+UBE2V1 complex activates [this gene product] [SIGNOR; PMID 34199813]
107. UBB+UBE2V2 complex activates [this gene product] [SIGNOR; PMID 34199813]
108. UBB+UBE2W complex activates [this gene product] [SIGNOR; PMID 34199813]
109. UBB+UBE2Z complex activates [this gene product] [SIGNOR; PMID 34199813]
110. UBC+UBE2A complex activates [this gene product] [SIGNOR; PMID 34199813]
111. UBC+UBE2B complex activates [this gene product] [SIGNOR; PMID 34199813]
112. UBC+UBE2C complex activates [this gene product] [SIGNOR; PMID 34199813]
113. UBC+UBE2D1 complex activates [this gene product] [SIGNOR; PMID 34199813]
114. UBC+UBE2D2 complex activates [this gene product] [SIGNOR; PMID 34199813]
115. UBC+UBE2D3 complex activates [this gene product] [SIGNOR; PMID 34199813]
116. UBC+UBE2D4 complex activates [this gene product] [SIGNOR; PMID 34199813]
117. UBC+UBE2E1 complex activates [this gene product] [SIGNOR; PMID 34199813]
118. UBC+UBE2E2 complex activates [this gene product] [SIGNOR; PMID 34199813]
119. UBC+UBE2E3 complex activates [this gene product] [SIGNOR; PMID 34199813]
120. UBC+UBE2G1 complex activates [this gene product] [SIGNOR; PMID 34199813]
121. UBC+UBE2G2 complex activates [this gene product] [SIGNOR; PMID 34199813]
122. UBC+UBE2H complex activates [this gene product] [SIGNOR; PMID 34199813]
123. UBC+UBE2I complex activates [this gene product] [SIGNOR; PMID 34199813]
124. UBC+UBE2J1 complex activates [this gene product] [SIGNOR; PMID 34199813]
125. UBC+UBE2J2 complex activates [this gene product] [SIGNOR; PMID 34199813]
126. UBC+UBE2K complex activates [this gene product] [SIGNOR; PMID 34199813]
127. UBC+UBE2L3 complex activates [this gene product] [SIGNOR; PMID 34199813]
128. UBC+UBE2L5 complex activates [this gene product] [SIGNOR; PMID 34199813]
129. UBC+UBE2L6 complex activates [this gene product] [SIGNOR; PMID 34199813]
130. UBC+UBE2M complex activates [this gene product] [SIGNOR; PMID 34199813]
131. UBC+UBE2N complex activates [this gene product] [SIGNOR; PMID 34199813]
132. UBC+UBE2NL complex activates [this gene product] [SIGNOR; PMID 34199813]
133. UBC+UBE2Q1 complex activates [this gene product] [SIGNOR; PMID 34199813]
134. UBC+UBE2Q2 complex activates [this gene product] [SIGNOR; PMID 34199813]
135. UBC+UBE2R2 complex activates [this gene product] [SIGNOR; PMID 34199813]
136. UBC+UBE2S complex activates [this gene product] [SIGNOR; PMID 34199813]
137. UBC+UBE2T complex activates [this gene product] [SIGNOR; PMID 34199813]
138. UBC+UBE2U complex activates [this gene product] [SIGNOR; PMID 34199813]
139. UBC+UBE2V1 complex activates [this gene product] [SIGNOR; PMID 34199813]
140. UBC+UBE2V2 complex activates [this gene product] [SIGNOR; PMID 34199813]
141. UBC+UBE2W complex activates [this gene product] [SIGNOR; PMID 34199813]
142. UBC+UBE2Z complex activates [this gene product] [SIGNOR; PMID 34199813]
143. Signalling regulators without a cited paper, each activates [this gene product]: NFKB1, NFKB2, RELA, TP63 [Wang]
144. hsa-miR-29a-3p targets the mRNA of [this gene product] [miRTarBase; PMID 24100420]
145. hsa-miR-29a-5p targets the mRNA of [this gene product] [miRTarBase; PMID 33171493]
146. hsa-miR-3612 targets the mRNA of [this gene product] [miRTarBase; PMID 32280300]
147. hsa-miR-4443 targets the mRNA of [this gene product] [miRTarBase; PMID 32337817]
148. hsa-miR-532-3p targets the mRNA of [this gene product] [miRTarBase; PMID 32368615]
149. Phosphorylation at Ser426 by CHUK [HPRD, PhosphoSite, REACH, RLIMS-P, SIGNOR, phosphoELM; PMID 22547678]
150. Binding partners, no direction known: ATOSB [HuRI, IntAct; PMID 21516116, 29892012, 32296183]; BAHD1 [HuRI, IntAct; PMID 25416956, 32296183]; BANP [HINT, HuRI, IntAct; PMID 26871637, 32296183]; BYSL [HuRI, InnateDB, IntAct; PMID 25416956, 21516116, 32296183]; CCHCR1 [HPRD, SPIKE; PMID 12023963, 16713569]; DTX3 [HuRI, IntAct; PMID 22493164, 32296183]; HGS [HINT, HuRI, IntAct; PMID 26871637, 32296183]; ISYNA1 [HINT, IntAct; PMID 25910212, 25416956]; KDM1A [HuRI, IntAct; PMID 23455924, 32296183]; KRT31 [HuRI, IntAct; PMID 25416956, 32296183]; KRT40 [HINT, HuRI, IntAct; PMID 33961781, 25416956, 32296183]; NCF1 [BioGRID, HINT, HPRD, HuRI, InnateDB, IntAct, Lit-BM-17; PMID 12023963, 16052631, 16330715, 32296183]; NGFR [BioGRID, HINT, HPRD; PMID 9626059, 10514511]; PLSCR1 [HPRD, SPIKE; PMID 12023963, 16713569]; PSMC3 [HINT, HuRI, InnateDB, IntAct, Lit-BM-17; PMID 16969126, 33961781, 32296183, 26186194]; QARS1 [HuRI, IntAct; PMID 25416956, 32296183]; SMURF1 [HINT, Lit-BM-17; PMID 19937093, 23973329]; TARBP2 [HPRD, SPIKE; PMID 12023963, 16189514]; TBC1D7 [HuRI, IntAct; PMID 25416956, 27107012, 31515488, 32296183]; TGFB1I1 [HPRD, IntAct, SPIKE; PMID 12023963, 16330715, 16713569]; TICAM1 [HPRD, InnateDB; PMID 16052631]; TNFRSF4 [HPRD, InnateDB; PMID 15941918]; [this gene product] [BioGRID, DIP, HINT, HuRI, IntAct, NetPath; PMID 24311986, 23982741, 24419373, 29073066, 25416956, 27107012, 32296183, 12801526]; TRAF6 [HPRD, InnateDB, Lit-BM-17; PMID 16052631, 25241761]; TRIM37 [HPRD, SPIKE; PMID 11279055, 16713569]; UBE2I [HINT, HPRD, SPIKE; PMID 12023963, 16713569]; UBL4A [HuRI, IntAct; PMID 25416956, 32296183]; UBL4B [HuRI, IntAct; PMID 25416956, 31515488, 32296183]; USP7 [HPRD, SPIKE; PMID 11279055, 16713569]; WWP2 [HuRI, IntAct; PMID 21516116, 25416956, 32296183]
151. Binding partners, no direction known: ZNF3 [HuRI, IntAct; PMID 25416956, 32296183]; ZNF581 [HuRI, IntAct; PMID 25416956, 32296183]

Intercellular roles and location: intracellular, plasma membrane, tight junction
NetPath pathways: Tumor necrosis factor (TNF) alpha

Target: TRAF4
Identifier: Q9BUZ4
Protein name: TNF receptor-associated factor 4